Organism: Homo sapiens
Source: CORUM
Cell line: Sf9 cells
Purification: coimmunoprecipitation
Reference: PMID 25733868

Subunits (3):
- GNAI1 (G protein subunit alpha i1): Guanine nucleotide-binding protein G(i) subunit alpha-1
- GNB3 (G protein subunit beta 3): Guanine nucleotide-binding protein G(I)/G(S)/G(T) subunit beta-3
- GNG13 (G protein subunit gamma 13): Guanine nucleotide-binding protein G(I)/G(S)/G(O) subunit gamma-13

Complex: Heterotrimeric G protein complex (GNAI1, GNB3, GNG13)
Synonyms: GNAI1-GNB3-GNG13 complex; G protein alpha-beta-gamma trimer; G-protein alphai1-beta3-gamma13 complex
Functions: heterotrimeric G-protein complex; signal transduction; regulation of G protein-coupled receptor signaling pathway
